# phytanate:CoA ligase (AMP-forming)
KEGG reaction R03631

[Equation]
ATP + Phytanate + CoA <=> AMP + Diphosphate + Phytanoyl-CoA

[Compounds]
- ATP (C00002, C10H16N5O13P3)
- CoA (C00010, C21H36N7O16P3S)
- Diphosphate (C00013, H4P2O7)
- AMP (C00020, C10H14N5O7P)
- Phytanate (C01607, C20H40O2)
- Phytanoyl-CoA (C02060, C41H74N7O17P3S)

[Substrate-product pairs]
- CoA / Phytanoyl-CoA (RC00004)
- Phytanate / Phytanoyl-CoA (RC00014)

[Enzymes]
- phytanate---CoA ligase (EC 6.2.1.24)

[Cross-references]
- RHEA: 21383
